Pathway figure: The mechanism by which FXR promotes NSCLC metastasis
Paper: Farnesoid X receptor promotes non-small cell lung cancer metastasis by activating Jak2/STAT3 signaling via transactivation of IL-6ST and IL-6 genes. Xiuye Jin, et al. Cell Death Dis. 2024 Feb;15(2). PMC10869786, F7
Candidate Homo sapiens genes, from OCR of the figure and alias matching: IL6ST, JAK2, STAT3

Caption: In NSCLC cells, FXR binds specifically to the promoters of IL-6ST and IL-6 genes to upregulate their transcription, which leads to increased activation of the Jak2/STAT3 signaling pathway. The activated Jak2/STAT3 signaling regulates downstream target genes to promote NSCLC cell migration, invasion, and angiogenesis. The FXR inhibitor Z-GS can decrease FXR/IL-6/IL-6ST/p-STAT3 axis and reduce FXRhigh NSCLC metastasis
